Pathway figure: A simplified metabolic pathway showing up-regulated and down-regulated metabolites in EH patients as compared to HC
Paper: Essential hypertension: A filtered serum based metabolomics study. Keerti Ameta, et al. Sci Rep. 2017;7:2153. PMC5438387, F4
